Oxidative stress and metabolic diseases: Relevance and therapeutic strategies
Oxidative stress and metabolic diseases: Relevance and therapeutic strategies. Muhammad Faisal Manzoor, et al. Front Nutr. 2022;9:994309. PMC9621294, F1

During high hyperglycemia, reactive oxygen species (ROS) is excessively increased in mitochondria. Three main pathway is responsible for hyperglycemia damage an activation of the polyols pathway, PKC pathway, and accumulation of AGES will prevent diabetic complications altogether.
